Organism: Homo sapiens

Regulation collected from pathway and interaction resources:
HNF4A (Hepatocyte nuclear factor 4-alpha) induces transcription of [this gene product] [TransmiR; PMID 23775631]

Target: hsa-miR-323;hsa-miR-323-3p
Identifier: MIMAT0000755